# SMK_box_riboswitch regulon

Organism: Lactobacillus brevis ATCC 367
Source: RegPrecise 3
Regulator type: RNA regulatory element
Size: 1 genes in 1 operons
Method: comparative genomics reconstruction; positions are relative to the first gene's start codon

Regulated operons:
Operon metK
  Element: CTTGAGTTATGAGTC... at -117 (score 53.3)
  metK (LVIS_1523): S-adenosylmethionine synthetase (EC 2.5.1.6)

Biological process: Methionine metabolism
Effector: S-adenosylmethionine
Regulator family: RF01767
Regulog: SMK_box_riboswitch - Lactobacillaceae
